Type: protein
Organism: Homo sapiens

Curated causal relations that act on it:
- MYD88 (Myeloid differentiation primary response protein MyD88) up-regulates the activity of [this protein] by binding.
  Evidence (PMID 20696886; Homo sapiens, dendritic cell): We further showed that both DHX9 and [this protein] are localized within the cytosol and are directly bound to the Toll-interleukin receptor domain of MyD88 via their helicase-associated domain 2 and DUF domains. This study demonstrates that DHX9/[this protein] represent the MyD88-dependent DNA sensors in the cytosol of pDCs and suggests a much broader role for DHX helicases in viral sensing.

Regulated entity: DHX36
Identifier: Q9H2U1
Protein name: ATP-dependent DNA/RNA helicase DHX36